MNXR153820: 15-methyl-hexa-decanoyl-ACP C-acyltransferase decarboxylating

Reaction: 15-methyl-hexa-decanoyl-ACP (MNXM1091628) + carboxyacetyl-[acyl-carrier protein] (MNXM731937) = 17-methyl-3-oxo-hexa-decanoyl-ACP (MNXM1091638) + CO2 (MNXM13) + acyl carrier protein
Not balanced or not checked.
Compounds:
- 15-methyl-hexa-decanoyl-ACP (MNXM1091628; biggM:15mhdACP)
- carboxyacetyl-[acyl-carrier protein] (MNXM731937; chebi:17330), C3H3O3S*, charge 0, SMILES [*]SC(=O)CC(=O)O
- 17-methyl-3-oxo-hexa-decanoyl-ACP (MNXM1091638; biggM:17m3ohdACP)
- CO2 (MNXM13; chebi:16526), CO2, charge 0, SMILES O=C=O
- acyl carrier protein (named as in the source reaction)

The same reaction in each source database:
- BiGG 15MHDAAD (15-methyl-hexa-decanoyl-ACP C-acyltransferase decarboxylating): Acyl carrier protein + CO2 CO2 + 17-methyl-3-oxo-hexa-decanoyl-ACP = H+ + Malonyl-[acyl-carrier protein] + 15-methyl-hexa-decanoyl-ACP
